Curated chemical-gene interactions, Comparative Toxicogenomics Database
Organism: Rattus norvegicus

Interactions in context:
- the compound inhibits the reaction [Ethanol results in increased secretion of ALT protein] (PMID 26033013)
- the compound inhibits the reaction [Ethanol results in increased expression of BAX protein] (PMID 26033013)
- the compound inhibits the reaction [Ethanol results in increased cleavage of CASP3 protein] (PMID 26033013)
- the compound inhibits the reaction [Ethanol results in increased expression of ORAI1 protein] (PMID 26033013)
- the compound inhibits the reaction [Ethanol results in increased expression of STIM1 protein] (PMID 26033013)

Effects on cell and tissue processes:
- the compound inhibits the reaction [Ethanol results in increased apoptotic process], in Liver, Cell Line (PMID 26033013)
- the compound inhibits the reaction [Ethanol results in decreased cell population proliferation], in Liver, Cell Line (PMID 26033013)
- the compound inhibits the reaction [Ethanol results in increased negative regulation of mitotic cell cycle], in Liver, Cell Line (PMID 26033013)
- the compound inhibits the reaction [Ethanol affects regulation of cytosolic calcium ion concentration], in Liver, Cell Line (PMID 26033013)
- the compound inhibits the reaction [Ethanol affects regulation of mitochondrial membrane potential], in Liver, Cell Line (PMID 26033013)

Compound: Lanthanoid Series Elements (MeSH D028581)
